DAGLA (Homo sapiens): relations recorded in Comparative Toxicogenomics Database
Gene-to-gene relations here were derived automatically, often by joining two papers through a shared chemical. They need not mean that one gene acts on the other.

DAGLA controls consumption of 1-stearoyl-2-arachidonoyl-sn-glycerol [PMID 18657971].
DAGLA has its expression controlled by ESRRG [PMID 31912162]; TGFB1 [PMID 30165855].
DAGLA is affected by 17beta-estradiol [PMID 30165855]; FR900359 [PMID 37730182]; acrylamide [PMID 32763439]; aflatoxin B1 [PMID 30157460]; all-trans-retinoic acid [PMID 15498508]; arachidonyl-2'-chloroethylamide [PMID 31912162]; aristolochic acid A [PMID 33212167]; atrazine [PMID 22378314]; benzo[a]pyrene [PMID 27901495]; copper(II) sulfate [PMID 19549813]; cyclosporin A [PMID 25562108]; dicrotophos [PMID 28302478]; iron dichloride [PMID 35984750]; kojic acid [PMID 16595896]; lead(0) [PMID 28903495]; orlistat [PMID 16466961, 18657971, 20393458, 20553815]; phenobarbital [PMID 19159669]; sunitinib [PMID 31533062]; tamibarotene [PMID 15498508]; valproic acid [PMID 29154799].